Caption: Mechanisms of T cell–mediated rejection and pharmacologic targets after liver transplantation. Rejection after LT largely depends on T cell-mediated pathways initiated by allorecognition, in which donor or recipient APCs present donor antigens. Biological agents act at this stage by depleting activated T cells. Following antigen recognition via co-stimulatory signaling, the calcineurin–NFAT–IL-2 axis is activated, promoting cytokine production and T cell proliferation; this pathway is inhibited by CNIs. Activation of the mTORC1 pathway by IL-2 and growth factor signaling leads to T cell clonal expansion and differentiation, which is blocked by mTOR inhibitors, whereas antimetabolites suppress T cell clonal expansion. Corticosteroids suppress the production of cytokines and chemokines that recruit inflammatory cells. APC, antigen-presenting cell; Ca, calcium; CNI, calcineurin inhibitor; HIF-1α, hypoxia-inducible factor 1α; IL-2, interleukin 2; LT, liver transplantation; mTOR, mechanistic target of rapamycin; mTORC1, mechanistic target of rapamycin complex 1; NFAT, nuclear factor of activated T cells
Paper: Post-transplant hepatocellular carcinoma: balancing immunosuppression and immune checkpoint inhibitors. Tomoharu Yamada, et al. Clin Mol Hepatol. 2026 Apr;32(2). PMC13129802, F1
Pathway figure: T cell–mediated rejection and pharmacologic targets after liver transplantation
